Caspases control the cGAS-STING signaling pathway
Caspases control antiviral innate immunity. Huihui Chen, et al. Cell Mol Immunol. 2017 Sep;14(9):736-747. PMC5596246, F3

Caspases control the cGAS-STING signaling pathway. Cytosolic DNA from virus or self-DNA from mitochondria or the nucleus could activate cyclic GMP–AMP synthase cGAS, which catalyzes the production of cGAMP in the presence of ATP and GTP. cGAMP binds and activates the ER-localized adapter protein STING, which then recruits and activates TBK1. This is followed by the phosphorylation and activation of the transcription factors IRF3, NF-κB and STAT6, leading to I-IFN, proinflammatory cytokines and chemokine production. The apoptotic caspases-9, -3 and -7 could inhibit cGAS/STING/TBK1/IRF3-mediated IFNα/β production, while the inflammatory caspase-1 could cleave cGAS to control innate immunity during inflammasome activation. cGAS, cGAMP/cAMP synthase; STING, stimulator of IFN genes; TBK1, Tank-binding kinase 1; IRF3, IFN regulatory factor 3; NF-κB, nuclear factor κB; STAT6, signal transducer and activator of transcription 6; mtDNA, mitochondrial DNA.

Candidate Homo sapiens genes, from OCR of the figure and alias matching: BAX, CGAS, TBK1, IRF3, STAT6
